A glycan

[Properties]
Mass: 1041
Composition: (Gal)2 (GalNAc)1 (GlcNAc)1 (LFuc)2

Name of this glycan: (Gal)2 (GalNAc)1 (GlcNAc)1 (LFuc)2
KEGG glycan G06473

[Cross-references]
CCSD
GlyTouCan: G59999BN
JCGGDB: JCGG-STR012495

[References]
Klein A et al. Primary structure of neutral oligosaccharides derived from respiratory-mucus glycoproteins of a patient suffering from bronchiectasis, determined by combination of 500-MHz 1H-NMR spectroscopy and quantitative sugar analysis. 1. Structure of 16 oligosaccharides having the Gal beta(1----3)GalNAc-ol core (type 1) or the Gal beta(1----3)[GlcNAc beta(1----6)]GalNac-ol core (type 2). Eur J Biochem 171:631-42 (1988) PMID:3345749
